Organism: Mus musculus
Source: CORUM
Purification: coimmunoprecipitation
Reference: PMID 15920471

Subunits (2):
- Gata1 (GATA binding protein 1): Erythroid transcription factor
- Zfpm1 (zinc finger protein, multitype 1): Zinc finger protein ZFPM1

Complex: Gata1-Fog1 complex
GATA-1 functions as both an activator and a repressor. The Gata-1-Fog-1 complex has been shown to repress some genes, such as GATA-2, and activate others, such as beta-globin or the EKLF gene. Fog-1 mediates Gata-1 interactions with the MeCP1 complex, thus providing an explanation for the overlapping functions of these two factors in erythropoiesis.
Functions: regulation of RNA biosynthetic process; regulation of transcription, DNA-templated; regulation of sequence-specific DNA binding transcription factor activity; nucleus
